Hip1R-cortactin complex
Homo sapiens, CORUM

The Hip1R-cortactin complex negatively regulates actin assembly associated with endocytosis.

Functions: structural molecule activity; cytoplasm; actin filament-based movement
Purification: anti tag coimmunoprecipitation
Reference: PMID 17318189

Subunits (2):
- CTTN (cortactin): Src substrate cortactin
- HIP1R (huntingtin interacting protein 1 related): Huntingtin-interacting protein 1-related protein
